MNXR134533: cytochrome P450, CYP711 clan  [SP:A8ITR3_CHLRE]

Reaction: hydrogen sulfide (MNXM1366460) + H(+) (MNXM1) + paraoxon (MNXM4766) = parathion (MNXM2552) + H2O (WATER)
Mass and charge balanced.
Compounds:
- hydrogen sulfide (MNXM1366460; chebi:29919), HS, charge -1, SMILES [H][S-]
- H(+) (MNXM1; mnx:PROTON), H, charge 1, SMILES [H+]
- paraoxon (MNXM4766; chebi:27827), C10H14NO6P, charge 0, SMILES CCOP(=O)(OCC)OC1=CC=C([N+](=O)[O-])C=C1
- parathion (MNXM2552; chebi:27928), C10H14NO5PS, charge 0, SMILES CCOP(=S)(OCC)OC1=CC=C([N+](=O)[O-])C=C1
- H2O (WATER; mnx:WATER), H2O, charge 0, SMILES [H]O[H]
EC numbers: 1.14.14.1 (unspecific monooxygenase)

The same reaction in each source database:
- ModelSEED rxn03572 (cytochrome P450, CYP711 clan  [SP:A8ITR3_CHLRE]; Parathion:oxygen oxidoreductase (RH-hydroxylating or -epoxidizing); R_R05259_c; cytochrome P450, CYP711 clan [SP:A8ITR3_CHLRE]): H2O + DNTP = H+ + H2S + Paraoxon
